Organism: Rickettsia bellii (strain OSU 85-389)

Member: D-alanine--D-alanine ligase, gene ddl (A1I_03850), UniProt A8GW96, EC 6.3.2.4
  2 D-alanine + ATP = D-alanyl-D-alanine + ADP + phosphate + H(+) [RHEA:11224]
  Cofactors: Mg(2+), Mn(2+)
  Location: Cytoplasm
  Function: Cell wall formation.
  Evidence for the pathway: by sequence model
Member: Phospho-N-acetylmuramoyl-pentapeptide-transferase, gene mraY (A1I_02650), UniProt A8GVM4, EC 2.7.8.13
  UDP-N-acetyl-alpha-D-muramoyl-L-alanyl-gamma-D-glutamyl-meso-2,6-diaminopimeloyl-D-alanyl-D-alanine + di-trans,octa-cis-undecaprenyl phosphate = di-trans,octa-cis-undecaprenyl diphospho-N-acetyl-alpha-D-muramoyl-L-alanyl-D-glutamyl-meso-2,6-diaminopimeloyl-D-alanyl-D-alanine + UMP [RHEA:28386]
  Cofactors: Mg(2+)
  Location: Cell inner membrane; Multi-pass membrane protein
  Evidence for the pathway: by sequence model
Member: UDP-N-acetylglucosamine 1-carboxyvinyltransferase, gene murA (A1I_03685), UniProt A8GW63, EC 2.5.1.7
  phosphoenolpyruvate + UDP-N-acetyl-alpha-D-glucosamine = UDP-N-acetyl-3-O-(1-carboxyvinyl)-alpha-D-glucosamine + phosphate [RHEA:18681]
  Location: Cytoplasm
  Function: Cell wall formation. Adds enolpyruvyl to UDP-N-acetylglucosamine.
  Evidence for the pathway: by sequence model
Member: UDP-N-acetylenolpyruvoylglucosamine reductase, gene murB (A1I_03845), UniProt A8GW95, EC 1.3.1.98
  UDP-N-acetyl-alpha-D-muramate + NADP(+) = UDP-N-acetyl-3-O-(1-carboxyvinyl)-alpha-D-glucosamine + NADPH + H(+) [RHEA:12248]
  Cofactors: FAD
  Location: Cytoplasm
  Evidence for the pathway: by sequence model
Member: UDP-N-acetylmuramate--L-alanine ligase, gene murC (A1I_03840), UniProt A8GW94, EC 6.3.2.8
  UDP-N-acetyl-alpha-D-muramate + L-alanine + ATP = UDP-N-acetyl-alpha-D-muramoyl-L-alanine + ADP + phosphate + H(+) [RHEA:23372]
  Location: Cytoplasm
  Function: Cell wall formation.
  Evidence for the pathway: by sequence model
Member: UDP-N-acetylglucosamine--N-acetylmuramyl-(pentapeptide) pyrophosphoryl-undecaprenol N-acetylglucosamine transferase, gene murG (A1I_02500), UniProt A8GVJ7, EC 2.4.1.227
  di-trans,octa-cis-undecaprenyl diphospho-N-acetyl-alpha-D-muramoyl-L-alanyl-D-glutamyl-meso-2,6-diaminopimeloyl-D-alanyl-D-alanine + UDP-N-acetyl-alpha-D-glucosamine = di-trans,octa-cis-undecaprenyl diphospho-[N-acetyl-alpha-D-glucosaminyl-(1->4)]-N-acetyl-alpha-D-muramoyl-L-alanyl-D-glutamyl-meso-2,6-diaminopimeloyl-D-alanyl-D-alanine + UDP + H(+) [RHEA:31227]
  Location: Cell inner membrane; Peripheral membrane protein; Cytoplasmic side
  Function: Cell wall formation. Catalyzes the transfer of a GlcNAc subunit on undecaprenyl-pyrophosphoryl-MurNAc-pentapeptide (lipid intermediate I) to form undecaprenyl-pyrophosphoryl-MurNAc-(pentapeptide)GlcNAc (lipid intermediate II).
  Evidence for the pathway: by sequence model

Pathway: peptidoglycan biosynthesis (cell wall biogenesis) in Rickettsia bellii (strain OSU 85-389).
